Cation Channel Sperm-associated Auxiliary Subunit, TMEM249, (TMEM249) Family (TC 8.A.214)
============================================================

Transporter Classification Database family. Class 8: Accessory Factors Involved in Transport; subclass 8.A: Auxiliary transport proteins.

8.A.249. Cation Channel Sperm-associated Auxiliary Subunit, TMEM249, (TMEM249) Family TMEM249 (CATSPERtheta) is an auxiliary component of the CatSper complex, a complex involved in sperm cell hyperactivation. In the mouse, Slco6c1 is an additional auxiliary subunit of the CatSper complex. It is unclear if the related SLCO6A1 protein performs the same role in non-rodent species. A CUG-initiated CATSPERtheta functions in the CatSper channel assembly and serves as a checkpoint for flagellar trafficking (Huang et al. 2023). In spermatozoa, calcium influx into the sperm flagella mediated by the sperm specific CatSper calcium channel is necessary for hyperactivated motility and male fertility. CatSper is a macromolecular complex and is repeatedly arranged in zigzag rows within four linear nanodomains along the sperm flagella. Huang et al. 2023 reported that the Tmem249 -encoded transmembrane domain containing protein, CATSPERtheta, is essential for the CATSPER channel assembly during sperm tail formation. CATSPERtheta facilitates channel assembly by serving as a scaffold for a pore forming subunit CATSPER4. CATSPERtheta is specifically localized at the interface of a CatSper dimer and can self-interact, suggesting a potential role in CatSper dimer formation. Male mice lacking CATSPERtheta are infertile because sperm lack the entire CatSper channel from sperm flagella, rendering sperm unable to hyperactivate, regardless of their normal expression in the testis. In contrast, genetic abrogation of any of the other CatSper transmembrane subunits results in loss of CATSPERtheta protein in the spermatid cells during spermatogenesis. CATSPERtheta might acts as a checkpoint for the properly assembled CatSper channel complex to traffic to sperm flagella (Huang et al. 2023). Astrocytes, rather than neurons, diverged in expression of glucose and lactate transmembrane transport, as well as pyruvate processing and oxidative phosphorylation. These findings suggest that astrocytes may have contributed to the evolution of greater brain glucose metabolism in humans. It may explain why the human brain utilizes approximately 20% of all of the body's metabolic resources, while chimpanzee brains use less than 10% (Zintel et al. 2024).